Tryptophan metabolism in Escherichia coli SMS-3-5
Subsystem of iEcSMS35_1347, a genome-scale metabolic model of Escherichia coli SMS-3-5. It holds 1 reaction and 1 gene.

- 2-Oxoglutarate + L-Tryptophan <=> L-Glutamate + Indolepyruvate C11H8NO3 in the cytosol. Tryptophan transaminase (EC 2.6.1.27), encoded by tyrB [EcSMS35_4515].